salinomycin
Homo sapiens, Comparative Toxicogenomics Database, MeSH C010327

Salinomycin results in decreased expression of mRNA:
- ACOT13, ACTG1, ADAM12, AEBP1, AGPS, AIDA, AIMP2, ALG2, ALKBH1, AMMECR1, ANKRD13C, ANXA5, ARAP1, ARF3, ARPC5, ATIC, ATP13A3, ATP1B3, ATXN3, BAG6, BLTP3A, C7orf25, CALD1, CASP8, CCDC43, CCL2, CCND2, CCNY, CDC123, CEP350, CLEC11A, CLIC1, CLTC, CNIH4, CNOT4, COA7, COPB2, CSNK2A1, CSTF1, CTBS, DBR1, DCAF7, DCBLD1, DCN, DCUN1D4, DESI2, DNAJC13, DNMT3A, DPF2, DPYSL3, DVL3, EIF4E2, ELP4, EMP3, ETAA1, EXT1, FGFR1, FHIP2A, FSD1L, FTL, FYN, FZD2, GAP43, GAPDH, GAS6, GHR, GNPDA1, GORAB, GPC4, GPNMB, GPRC5A, GSK3B, GTF3C3, HIF1A, HS2ST1, ICMT, IGF2R, IGFBP4, IGFBP7, INTS2, INTS8, IRF9, KDELR2, KDELR3, KLHL20, LARP1, LDHA, LMBR1, LPIN2, MAPK14, MARS1, MMP10, MMP14, MT2A, MTREX, MYO10, NAT10, NID1, NID2, NOL8, NOTCH3, NSF, NUAK2, NUCKS1, NUDT5, NUP37, NUP62, PAK2, PDE8A, PDGFRB, PFKFB3, PGK1, PKD2, PLAA, PLOD2, PLP2, PNKD, PREPL, PSMA5, PSMB7, PSMD8, PTOV1, QNG1, RAB23, RACK1, RAD23B, RIN2, RNF8, RYBP, SCNM1, SDF4, SETD5, SLC38A9, SMG8, SNRNP25, SNX6, SPATS2L, SPP1, SRP54, SSR1, STAM, STAU1, STK39, THUMPD3, TICAM2, TIMP3, TNC, TUBB, TUBB3, TYW5 (PMID 19682730)
- UBE2F, UBE2S, VOPP1, WIPF1, XPNPEP1, XPR1, YAE1, ZMAT3, ZYG11B (PMID 19682730)
- BAX, BCL2, CCNA2, CCNB1, CTNNB1, CYP3A4, TP53 (PMID 34806536)
- AR, ERG, KLK3, MYC (PMID 22215106)
- ALDH1A1, GLI1, SMO (PMID 25499043)
- H2AX (PMID 35914560)

Salinomycin results in increased expression of mRNA:
- BAK1, BCL2L1, CDKN1A, CYP1A1, CYP1A2, CYP1B1, CYP3A5, GADD45A (PMID 34806536)
- ATF6, BBC3, CASP7, CASP9, EIF2AK3, GPX1, HSPA5 (PMID 35914560)
- ATF3, DDIT3, DDIT4, KLF6, MT1F, MT1G (PMID 22215106)
- TYMP (PMID 30796972)

Salinomycin results in decreased expression of protein:
- ALDH1A1, BIRC5, CD44, ENG (PMID 30273566)
- AR, KLK3 (PMID 22215106)
- GLI1, SMO (PMID 25499043)
- IDO2, SOCS3 (PMID 32822738)

Salinomycin results in increased cleavage of protein:
- CASP3, CASP9, PARP1 (PMID 30273566)

Salinomycin results in decreased phosphorylation of protein:
- MAPK1, MAPK3, PTK2 (PMID 28395993)

Salinomycin results in decreased activity of protein:
- CYP2D6, CYP3A4 (PMID 26282489)

Salinomycin results in decreased secretion of protein:
- MMP2, MMP9 (PMID 28395993)

Salinomycin results in increased expression of protein:
- NFKBIA (PMID 32822738)
- TYMP (PMID 30796972)

Interactions in context:
- [salinomycin co-treated with Calcitriol] results in increased expression of ATF6 mRNA (PMID 35914560)
- [salinomycin co-treated with Calcitriol] results in increased expression of BBC3 mRNA (PMID 35914560)
- [salinomycin co-treated with Calcitriol] results in increased expression of CASP9 mRNA (PMID 35914560)
- [salinomycin co-treated with Calcitriol] results in decreased expression of CCND1 mRNA (PMID 35914560)
- salinomycin inhibits the reaction [TGFB1 protein results in decreased expression of CDH1 protein] (PMID 26896736, 30273566)
- salinomycin inhibits the reaction [TGFB1 protein results in increased expression of CDH2 protein] (PMID 30273566)
- [salinomycin co-treated with Calcitriol] results in increased expression of CDKN1A mRNA (PMID 35914560)
- salinomycin inhibits the reaction [TGFB1 protein results in increased expression of and results in increased activity of CTNNB1 mRNA] (PMID 26896736)
- CYP3A4 protein results in increased metabolism of salinomycin (PMID 26282489)
- Calcitriol promotes the reaction [salinomycin results in increased expression of DDIT3 mRNA] (PMID 35914560)
- [salinomycin co-treated with Calcitriol] results in increased expression of DDIT3 mRNA (PMID 35914560)
- [salinomycin co-treated with Calcitriol] results in increased expression of EIF2AK3 mRNA (PMID 35914560)
- [salinomycin co-treated with Calcitriol] results in increased expression of GADD45G mRNA (PMID 35914560)
- Calcitriol promotes the reaction [salinomycin results in increased expression of GPX1 mRNA] (PMID 35914560)
- [salinomycin co-treated with Calcitriol] results in decreased expression of H2AX mRNA (PMID 35914560)
- [Calcitriol co-treated with salinomycin] results in increased expression of HSPA5 mRNA (PMID 35914560)
- Calcitriol promotes the reaction [salinomycin results in increased expression of HSPA5 mRNA] (PMID 35914560)
- salinomycin binds to and results in decreased activity of IDO1 protein (PMID 32822738)
- salinomycin inhibits the reaction [IFNG protein results in increased expression of IDO1 mRNA] (PMID 32822738)
- salinomycin inhibits the reaction [IFNG protein results in increased expression of IDO1 protein] (PMID 32822738)
- salinomycin inhibits the reaction [IFNG protein results in increased chemical synthesis of Kynurenine] (PMID 32822738)
- salinomycin inhibits the reaction [IFNG protein results in increased phosphorylation of JAK1 protein] (PMID 32822738)
- salinomycin inhibits the reaction [IFNG protein results in increased phosphorylation of JAK2 protein] (PMID 32822738)
- salinomycin inhibits the reaction [IFNG protein results in increased phosphorylation of RELA protein] (PMID 32822738)
- salinomycin inhibits the reaction [IFNG protein results in increased phosphorylation of STAT1 protein] (PMID 32822738)
- salinomycin inhibits the reaction [IFNG protein results in increased phosphorylation of STAT3 protein] (PMID 32822738)
- [salinomycin co-treated with tanespimycin] inhibits the reaction [MAP2K6 protein results in increased expression of TYMP mRNA] (PMID 30796972)
- [salinomycin co-treated with tanespimycin] inhibits the reaction [MAP2K6 protein results in increased expression of TYMP protein] (PMID 30796972)
- salinomycin inhibits the reaction [TGFB1 protein results in increased expression of and results in increased activity of MMP2 protein] (PMID 26896736)
- salinomycin inhibits the reaction [TGFB1 protein results in increased expression of MMP2 protein] (PMID 30273566)
- [salinomycin co-treated with Calcitriol] results in decreased expression of MYC mRNA (PMID 35914560)
- [salinomycin co-treated with Calcitriol] results in decreased expression of NFKB1 mRNA (PMID 35914560)
- salinomycin inhibits the reaction [TGFB1 protein results in increased expression of and results in increased activity of SNAI1 mRNA] (PMID 26896736)
- salinomycin inhibits the reaction [TGFB1 protein results in increased expression of and results in increased activity of SNAI1 protein] (PMID 26896736)
- salinomycin inhibits the reaction [TGFB1 protein results in increased expression of SNAI1 protein] (PMID 30273566)
- [salinomycin co-treated with Calcitriol] results in decreased expression of SOD1 mRNA (PMID 35914560)
- salinomycin inhibits the reaction [TGFB1 protein results in increased expression of VIM protein] (PMID 26896736)
- acetylleucyl-leucyl-norleucinal inhibits the reaction [tanespimycin inhibits the reaction [salinomycin results in increased expression of TYMP protein]] (PMID 30796972)
- benzyloxycarbonylleucyl-leucyl-leucine aldehyde inhibits the reaction [tanespimycin inhibits the reaction [salinomycin results in increased expression of TYMP protein]] (PMID 30796972)
- Dactinomycin promotes the reaction [salinomycin results in increased expression of TYMP mRNA] (PMID 30796972)
- salinomycin inhibits the reaction [Cycloheximide results in decreased expression of TYMP protein] (PMID 30796972)
- SB 203580 inhibits the reaction [salinomycin results in increased expression of TYMP mRNA] (PMID 30796972)
- SB 203580 promotes the reaction [[tanespimycin co-treated with salinomycin] results in decreased expression of TYMP mRNA] (PMID 30796972)
- [tanespimycin co-treated with salinomycin] results in decreased expression of TYMP mRNA (PMID 30796972)
- tanespimycin inhibits the reaction [Dactinomycin promotes the reaction [salinomycin results in increased expression of TYMP mRNA]] (PMID 30796972)
- tanespimycin inhibits the reaction [salinomycin inhibits the reaction [Cycloheximide results in decreased expression of TYMP protein]] (PMID 30796972)
- tanespimycin inhibits the reaction [salinomycin results in increased expression of TYMP mRNA] (PMID 30796972)
- tanespimycin inhibits the reaction [salinomycin results in increased expression of TYMP protein] (PMID 30796972)
- TYMP protein results in decreased susceptibility to salinomycin (PMID 30796972)

Effects on cell and tissue processes:
- salinomycin results in increased actin filament polymerization, in Liver, Stem Cells, Cell Line, Tumor (PMID 28395993)
- [Calcitriol co-treated with salinomycin] results in increased apoptotic process, in MCF-7 Cells (PMID 35914560)
- salinomycin results in increased apoptotic process, in Kidney, Cell Line, Tumor (PMID 30273566)
- salinomycin results in increased apoptotic process, in Hep G2 Cells (PMID 34806536)
- salinomycin results in increased apoptotic process, in MCF-7 Cells, Stem Cells (PMID 39561883)
- salinomycin results in increased apoptotic process, in MDA-MB-231 Cells, Stem Cells (PMID 39561883)
- salinomycin results in decreased cell-cell adhesion, in MCF-7 Cells, Spheroids, Cellular (PMID 39561883)
- salinomycin results in decreased cell-cell adhesion, in MDA-MB-231 Cells, Spheroids, Cellular (PMID 39561883)
- [salinomycin results in decreased cell-cell adhesion] which results in decreased expression of ALDH1A1 mRNA, in MCF-7 Cells, Spheroids, Cellular (PMID 39561883)
- [salinomycin results in decreased cell-cell adhesion] which results in decreased expression of ALDH1A1 protein, in MCF-7 Cells, Spheroids, Cellular (PMID 39561883)
- [salinomycin results in decreased cell-cell adhesion] which results in decreased expression of CD44 mRNA, in MCF-7 Cells, Spheroids, Cellular (PMID 39561883)
- [salinomycin results in decreased cell-cell adhesion] which results in decreased expression of MYC mRNA, in MCF-7 Cells, Spheroids, Cellular (PMID 39561883)
- [salinomycin results in decreased cell-cell adhesion] which results in decreased expression of MYC protein, in MCF-7 Cells, Spheroids, Cellular (PMID 39561883)
- [salinomycin results in decreased cell-cell adhesion] which results in decreased expression of NANOG mRNA, in MCF-7 Cells, Spheroids, Cellular (PMID 39561883)
- [salinomycin results in decreased cell-cell adhesion] which results in decreased expression of NANOG protein, in MCF-7 Cells, Spheroids, Cellular (PMID 39561883)
- salinomycin results in increased cell death, in Liver, Stem Cells, Cell Line, Tumor (PMID 28395993)
- salinomycin results in increased cell death, in A549 Cells (PMID 30796972)
- salinomycin results in increased cell death, in Lung, Cell Line, Tumor (PMID 30796972)
- tanespimycin promotes the reaction [salinomycin results in increased cell death], in A549 Cells (PMID 30796972)
- tanespimycin promotes the reaction [salinomycin results in increased cell death], in Lung, Cell Line, Tumor (PMID 30796972)
- MAP2K6 protein inhibits the reaction [[salinomycin co-treated with tanespimycin] results in decreased cell growth], in A549 Cells (PMID 30796972)
- MAP2K6 protein inhibits the reaction [[salinomycin co-treated with tanespimycin] results in decreased cell growth], in Lung, Cell Line, Tumor (PMID 30796972)
- [salinomycin co-treated with tanespimycin] results in decreased cell growth, in A549 Cells (PMID 30796972)
- [salinomycin co-treated with tanespimycin] results in decreased cell growth, in Lung, Cell Line, Tumor (PMID 30796972)
- salinomycin promotes the reaction [tanespimycin results in decreased cell growth], in A549 Cells (PMID 30796972)
- salinomycin promotes the reaction [tanespimycin results in decreased cell growth], in Lung, Cell Line, Tumor (PMID 30796972)
- salinomycin results in decreased cell growth, in Kidney, Cell Line, Tumor (PMID 30273566)
- salinomycin results in decreased cell growth, in A549 Cells (PMID 30796972)
- salinomycin results in decreased cell growth, in Lung, Cell Line, Tumor (PMID 30796972)
- SB 203580 promotes the reaction [[salinomycin co-treated with tanespimycin] results in decreased cell growth], in A549 Cells (PMID 30796972)
- SB 203580 promotes the reaction [[salinomycin co-treated with tanespimycin] results in decreased cell growth], in Lung, Cell Line, Tumor (PMID 30796972)
- SB 203580 promotes the reaction [salinomycin results in decreased cell growth], in A549 Cells (PMID 30796972)
- SB 203580 promotes the reaction [salinomycin results in decreased cell growth], in Lung, Cell Line, Tumor (PMID 30796972)
- tanespimycin promotes the reaction [salinomycin results in decreased cell growth], in A549 Cells (PMID 30796972)
- tanespimycin promotes the reaction [salinomycin results in decreased cell growth], in Lung, Cell Line, Tumor (PMID 30796972)
- TYMP protein affects the reaction [salinomycin results in decreased cell growth], in A549 Cells (PMID 30796972)
- TYMP protein affects the reaction [salinomycin results in decreased cell growth], in Lung, Cell Line, Tumor (PMID 30796972)
- salinomycin results in decreased cell migration, in Liver, Stem Cells, Cell Line, Tumor (PMID 28395993)
- salinomycin promotes the reaction [Calcitriol results in decreased cell population proliferation], in MCF-7 Cells (PMID 35914560)
- salinomycin results in decreased cell population proliferation, in Liver, Stem Cells, Cell Line, Tumor (PMID 28395993)
- Calcitriol promotes the reaction [salinomycin results in decreased cellular metabolic process], in MCF-7 Cells (PMID 35914560)
- salinomycin results in decreased cellular metabolic process, in MCF-7 Cells (PMID 31077746, 35914560)
- salinomycin results in decreased cellular metabolic process, in Hep G2 Cells (PMID 34806536)
- salinomycin results in decreased cellular metabolic process, in MCF-7 Cells, Spheroids, Cellular (PMID 39561883)
- salinomycin results in decreased cellular metabolic process, in MDA-MB-231 Cells, Spheroids, Cellular (PMID 39561883)
- salinomycin results in decreased cellular metabolic process, in Breast, Cell Line, Transformed (PMID 39561883)
- salinomycin results in increased cellular response to DNA damage stimulus, in Kidney, Cell Line, Tumor (PMID 30273566)
- salinomycin inhibits the reaction [TGFB1 protein results in increased epithelial to mesenchymal transition], in MCF-7 Cells (PMID 26896736)
- salinomycin inhibits the reaction [TGFB1 protein results in increased epithelial to mesenchymal transition], in Kidney, Cell Line, Tumor (PMID 30273566)
- [salinomycin affects mitotic cell cycle process] which results in increased G2/M transition of mitotic cell cycle, in Hep G2 Cells (PMID 34806536)
- salinomycin promotes the reaction [[Calcitriol affects mitotic cell cycle process] which results in decreased G2/M transition of mitotic cell cycle], in MCF-7 Cells (PMID 35914560)
- Calcitriol promotes the reaction [[salinomycin affects mitotic cell cycle process] which results in decreased mitotic S phase], in MCF-7 Cells (PMID 35914560)
- Calcitriol promotes the reaction [[salinomycin affects mitotic cell cycle process] which results in increased mitotic G1 phase], in MCF-7 Cells (PMID 35914560)
- salinomycin affects mitotic cell cycle process, in MCF-7 Cells (PMID 35914560)
- salinomycin affects mitotic cell cycle process, in Hep G2 Cells (PMID 34806536)
- [salinomycin affects mitotic cell cycle process] which results in decreased mitotic G1 phase, in Hep G2 Cells (PMID 34806536)
- [salinomycin affects mitotic cell cycle process] which results in decreased mitotic S phase, in MCF-7 Cells (PMID 35914560)
- [salinomycin affects mitotic cell cycle process] which results in increased mitotic G1 phase, in MCF-7 Cells (PMID 35914560)
- salinomycin promotes the reaction [[Calcitriol affects mitotic cell cycle process] which results in increased mitotic G1 phase], in MCF-7 Cells (PMID 35914560)
- salinomycin results in increased negative regulation of cell population proliferation, in Prostate, Cell Line, Tumor, Mesenchymal Stem Cells (PMID 30718715)
- salinomycin affects negative regulation of superoxide dismutase activity, in Colon, Cell Line, Tumor (PMID 23916687)
- [salinomycin results in increased abundance of Reactive Oxygen Species] which affects positive regulation of apoptotic process, in Colon, Cell Line, Tumor (PMID 23916687)
- salinomycin results in increased positive regulation of apoptotic process, in MCF-7 Cells (PMID 25499043)
- salinomycin affects positive regulation of cell death, in Colon, Cell Line, Tumor (PMID 23916687)
- salinomycin results in decreased positive regulation of cell migration, in MCF-7 Cells (PMID 25499043)
- salinomycin results in decreased positive regulation of cell population proliferation, in MCF-7 Cells (PMID 25499043)
- salinomycin affects positive regulation of reactive oxygen species metabolic process, in Colon, Cell Line, Tumor (PMID 23916687)
- salinomycin results in decreased positive regulation of smoothened signaling pathway, in MCF-7 Cells (PMID 25499043)
- [Calcitriol co-treated with salinomycin] affects reactive oxygen species metabolic process, in MCF-7 Cells, Intracellular Space (PMID 35914560)
- [[Calcitriol co-treated with salinomycin] affects reactive oxygen species metabolic process] which affects the abundance of Reactive Oxygen Species, in MCF-7 Cells, Intracellular Space (PMID 35914560)
- salinomycin affects reactive oxygen species metabolic process, in MCF-7 Cells, Intracellular Space (PMID 35914560)
- [salinomycin affects reactive oxygen species metabolic process] which results in increased abundance of Reactive Oxygen Species, in MCF-7 Cells, Intracellular Space (PMID 35914560)
- [Calcitriol co-treated with salinomycin] affects regulation of mitochondrial membrane potential, in MCF-7 Cells, Mitochondria (PMID 35914560)
- salinomycin affects regulation of mitochondrial membrane potential, in MCF-7 Cells, Mitochondria (PMID 35914560)
- salinomycin promotes the reaction [IFNG protein results in decreased response to heat], in HeLa Cells (PMID 32822738)
- salinomycin promotes the reaction [[IFNG protein results in decreased response to heat] which results in increased stability of IDO1 protein], in HeLa Cells (PMID 32822738)
- salinomycin inhibits the reaction [TGFB1 protein results in increased wound healing, spreading of cells], in MCF-7 Cells (PMID 26896736)
- salinomycin inhibits the reaction [TGFB1 protein results in increased wound healing, spreading of cells], in Kidney, Cell Line, Tumor (PMID 30273566)
